Pathway: L-threonine biosynthesis
Organism: Synechococcus sp. (strain CC9605)

Class: Amino-acid biosynthesis

Sub-pathway: L-threonine from L-aspartate
Step 4 of 5: Homoserine kinase, gene thrB (Syncc9605_1031), UniProt Q3AKU3, EC 2.7.1.39
  L-homoserine + ATP = O-phospho-L-homoserine + ADP + H(+) [RHEA:13985]
  Location: Cytoplasm
  Function: Catalyzes the ATP-dependent phosphorylation of L-homoserine to L-homoserine phosphate.
  Evidence for the pathway: by sequence model
